Role of TRIM28 palmitoylation in DNA damage response (Human)
GO-CAM causal activity model. Organism: Homo sapiens.

Activities:
1. protein serine/threonine kinase activity, enabled by ATM [direct assay: PMID 10611322]
   input: ZDHHC20 [PMID 41109928]
   occurs in: nucleus [PMID 26323318]
   part of: DNA damage response [PMID 19412162]
   directly positively regulates (+) step 2 (ZDHHC20 palmitoyltransferase activity) [direct assay: PMID 10611322]
2. palmitoyltransferase activity, enabled by ZDHHC20 [direct assay: PMID 23034182]
   input: TRIM28 [PMID 41109928]
   occurs in: nucleus [PMID 41109928]
   part of: DNA damage response [PMID 41109928]
   directly positively regulates (+) step 3 (TRIM28 chromatin-protein adaptor activity) [direct assay: PMID 23034182]
3. chromatin-protein adaptor activity, enabled by TRIM28 [direct assay: PMID 38495890]
   input: BRCA1 [PMID 41109928]; TP53BP1 [PMID 41109928]
   occurs in: nucleus [PMID 25593309]
   part of: DNA damage response [PMID 41109928]
   directly positively regulates (+) step 5 (BRCA1 transcription coactivator activity) [direct assay: PMID 38495890]; step 4 (TP53BP1 ubiquitin-modified histone reader activity) [direct assay: PMID 38495890]
4. ubiquitin-modified histone reader activity, enabled by TP53BP1 [direct assay: PMID 22492721]
   occurs in: nucleus [PMID 28241136]
   part of: DNA damage response [PMID 27153538]
5. transcription coactivator activity, enabled by BRCA1 [mutant phenotype: PMID 9662397]
   occurs in: nucleus [PMID 17525340]
   part of: DNA damage response [PMID 10910365]

Gene products: ATM, BRCA1, TP53BP1, TRIM28, ZDHHC20